Relations of Homo sapiens CFAP144P1 in Comparative Toxicogenomics Database, through Pathway Commons

CFAP144P1 is affected by 4,4'-sulfonyldiphenol [PMID 31601247].